OR10X1 (olfactory receptor, family 10, subfamily X, member 1)
Signalling relations curated in SPIKE. Organism: Homo sapiens.

Member of: Olfactory receptors-F10 (family)